ANXA
Organism: Mus musculus

Receptors in cell-cell communication lists:
- Fpr1 (N-formyl peptide receptor 1): listed by Yuzwa 2016